PHOQ-MONOMER (cpd29481) in ModelSEED biochemistry

Formed in:
- PHOP-MONOMER + PHOSPHO-PHOQ <=> PHOQ-MONOMER + PHOSPHO-PHOP (rxn28064)
Consumed in:
- ATP + PHOQ-MONOMER <=> ADP + PHOSPHO-PHOQ (rxn28065)